Candidate Homo sapiens genes, from OCR of the figure and alias matching: NFKB1, VEGFA, RELB, PGF, VEGFC, KDR, RELA, VEGFB, NFKB2, REL, NRP1, VEGFD

Caption: A model of NRP1 up-regulation of radio-resistance in human NSCLC via the VEGFR2-PI3K-NF-κB pathway.
Paper: Neuropilin 1 expression correlates with the Radio-resistance of human non-small-cell lung cancer cells. Juan Cong Dong, et al. J Cell Mol Med. 2015 Sep;19(9):2286-2295. PMC4568932, F7
Pathway figure: NRP1 up-regulation of radio-resistance in human NSCLC via the VEGFR2-PI3K-NFKB pathway
